Data on one enzyme class from the literature (BRENDA)

Natural substrates and products:
- in the absence of the prime substrate UMP, the enzyme is able to catalyze oxidative decarboxylation of 2-oxoglutarate, although at a significantly reduced rate; Streptomyces sp., Streptomyces sp. SANK60405 [Yang 2011]
- uridine and UDP, pyruvate, 2-oxoadipate, 2-oxobutyrate, 2-oxovalerate, and oxaloacetate are not recognized as substrates. The enzyme is unable to catalyze dephosphorylation and aldehyde formation using the remaining canonical, monophosphorylated ribo- or deoxyribonucleotides; Streptomyces sp., Streptomyces sp. SANK60405 [Yang 2011]
- UMP + 2-oxoglutarate + O2 -> 5'-dehydrouridine + succinate + CO2 + phosphate; Streptomyces sp., Streptomyces sp. SANK60405, Streptomyces sp. SANK 60405 [Yang 2011, Yang 2012]

Cofactors:
- does not contain heme; Streptomyces sp. [Yang 2011]

Metals and ions:
- not influenced by Ca2+, K+ and Mg2+; Streptomyces sp. [Yang 2011]
- Fe2+ (dependent on); Streptomyces sp. [Yang 2012]
- Fe2+ (dependent on, optimal activity in the range of 0.002-0.1 mM FeCl2, 0.02 mM used in assay conditions); Streptomyces sp. [Yang 2011]

Activators (+):
- ascorbate (1 mM activates); Streptomyces sp. [Yang 2011]

Inhibitors (-):
- Co2+ (less than 15% activity at 1 mM); Streptomyces sp. [Yang 2011]
- Cu2+ (less than 5% activity at 1 mM); Streptomyces sp. [Yang 2011]
- Fe3+ (less than 10% activity at 1 mM); Streptomyces sp. [Yang 2011]
- Mn2+ (less than 15% activity at 1 mM); Streptomyces sp. [Yang 2011]
- Ni2+ (20% residual activity at 1 mM); Streptomyces sp. [Yang 2011]
- Zn2+ (less than 1% activity at 1 mM); Streptomyces sp. [Yang 2011]

KM:
- 0.0075 mM for 2-oxoglutarate (at pH 7.5 and 30°C); Streptomyces sp. [Yang 2011]
- 0.014 mM for UMP (at pH 7.5 and 30°C); Streptomyces sp. [Yang 2011]

kcat:
- 1.27 s-1 for UMP (at pH 7.5 and 30°C); Streptomyces sp. [Yang 2011]
- 1.53 s-1 for 2-oxoglutarate (at pH 7.5 and 30°C); Streptomyces sp. [Yang 2011]

Subunits:
- x * 38000, His6-tagged enzyme, SDS-PAGE; Streptomyces sp. [Yang 2011]
- x * 38200, His6-tagged enzyme, calculated from amino acid sequence; Streptomyces sp. [Yang 2011]
- x * 38200, calculated from amino acid sequence; Streptomyces sp. [Yang 2012]
- x * 40000, SDS-PAGE; Streptomyces sp. [Yang 2012]

Molecular weight:
- 38000 Da (x * 38000, His6-tagged enzyme, SDS-PAGE); Streptomyces sp. [Yang 2011]
- 38200 Da (x * 38200, His6-tagged enzyme, calculated from amino acid sequence); Streptomyces sp. [Yang 2011]
- 38200 Da (x * 38200, calculated from amino acid sequence); Streptomyces sp. [Yang 2012]
- 40000 Da (x * 40000, SDS-PAGE); Streptomyces sp. [Yang 2012]

Cloning:
- expressed in Escherichia coli BL21(DE3) cells; Streptomyces sp. [Yang 2011, Yang 2012]

Purification:
- Ni-NTA resin column chromatography; Streptomyces sp. [Yang 2012]
- nickel-nitrilotriacetic acid-agarose column chromatography; Streptomyces sp. [Yang 2011]

Enzyme: EC 1.14.11.49: uridine-5'-phosphate dioxygenase.
Synonyms: alpha-ketoglutarate:UMP dioxygenase, alpha-KG:UMP dioxygenase, LIPL, UMP:alpha-ketoglutarate dioxygenase, uridine-5-monophosphate alpha-ketoglutarate dioxygenase
Protein:
- Streptomyces sp., Streptomyces sp. SANK60405, Streptomyces sp. SANK 60405 [Yang 2011, Yang 2012]
Names used:
- alpha-ketoglutarate:UMP dioxygenase; Streptomyces sp. [Yang 2011]
- alpha-KG:UMP dioxygenase; Streptomyces sp. [Yang 2011]
- LIPL; Streptomyces sp. [Yang 2011, Yang 2012]
- UMP:alpha-ketoglutarate dioxygenase; Streptomyces sp. [Yang 2012]
- uridine-5-monophosphate alpha-ketoglutarate dioxygenase; Streptomyces sp. [Yang 2012]

References:
[Yang 2011] Yang, Z.; Chi, X.; Funabashi, M.; Baba, S.; Nonaka, K.; Pahari, P.; Unrine, J.; Jacobsen, J.M.; Elliott, G.I.; Rohr, J.; Van Lanen, S.G. Characterization of LipL as a non-heme, Fe(II)-dependent alpha-ketoglutarate:UMP dioxygenase that generates uridine-5-aldehyde during A-90289 biosynthesis (2011), J. Biol. Chem., 286, 7885-7892.
[Yang 2012] Yang, Z.; Unrine, J.; Nonaka, K.; Van Lanen, S.G. Fe(II)-dependent, uridine-5-monophosphate alpha-ketoglutarate dioxygenases in the synthesis of 5'-modified nucleosides (2012), Methods Enzymol., 516, 153-168.